# Transaldolase A (Transaldolase, tal, UniProt A6V3U3)

Organism: Pseudomonas paraeruginosa PA7
EC: 2.2.1.2

## Function
Transaldolase is important for the balance of metabolites in the pentose-phosphate pathway.